MicroRNAs Are Key Molecules Involved in the Gene Regulation Network of Colorectal Cancer
MicroRNAs Are Key Molecules Involved in the Gene Regulation Network of Colorectal Cancer. Fangfang Yang, et al. Front Cell Dev Biol. 2022;10:828128. PMC9023807, F2

MiRNAs regulate the TGF-β signaling pathway in CRC. Upon TGF-β stimulation, activated TGFBR2 binds to and phosphorylates TGFBR1. Activated TGFBR1 phosphorylates SMAD2/SMAD3, enabling SMAD2/SMAD3 to bind SMAD4 and subsequent activation or repression of TGF-β responsive genes. Some miRNAs enhance the TGF-β signaling by targeting SMAD7, forming a positive feedback loop. This figure summarizes some prominent miRNAs implicated in CRC progression by targeting TGF-β signaling pathway. miR, microRNA; CRE, cAMP response element; TGFβ, transforming growth factor β; SMAD, SMAD Family Member; TGFβR, transforming growth factor β receptor.

Candidate Homo sapiens genes, from OCR of the figure and alias matching: MIR224, TGFBR1, MIR581, MIR4775
Candidate Mus musculus genes, from OCR of the figure and alias matching: nd, Smad2, Smad3, Tgfbr2, Tgfbr1, Smad4, Smad6, Smad7, tm
